Caption: Reflexive covert orienting: the visual grasp reflex. This figure illustrates the postulated pathway for the visual grasp reflex in man. In a macaque, time-locked EMG responses recorded in the ipsilateral splenius capitis and deltoid, occur 80–90 ms following the sudden appearance of a cue in the visual field in a test of reflexive covert orienting (). Responses are most marked when there is a gap of 200 ms between the fixation target and onset of the cue. Note that the EMG responses in the contralateral muscles diminish at the same time as the ipsilateral muscle activity increases. The onset of a saccade is not invariable and, if it does occur, the neck and shoulder muscle activity may precede saccade onset. The short latency phasic dopamine response is also included indicating the effect of salient events signaled to the substantia nigra pars compacta [adapted from Ref. ()]. The postulated basal ganglia and brainstem pathway for this time-locked response is discussed in the text. Blue arrows indicated inhibition; red arrows indicate excitation. Figure adapted from Ref. () with permission. DLSC, intermediate and deep laminae of the superior colliculus; EMG, electromyographic; RF, reticular formation; ipsilat, ipsilateral; contralat, contralateral; SLSC, superficial laminae of superior colliculus; SNPR, substantia nigra pars reticulata; SNPC, substantia nigra pars compacta.
Paper: Cervical Dystonia: A Disorder of the Midbrain Network for Covert Attentional Orienting. Michael Hutchinson, et al. Front Neurol. 2014;5:54. PMC4009446, F1
Pathway figure: Reflexive covert orienting: the visual grasp reflex
